Telomere-associated protein complex
Homo sapiens, CORUM

TIN2 binds TRF2 directly, thereby tethering TRF2 to the TRF1 complex. The Shelterin complex protects telomeres from degradation and is therefore responsible for telomere maintenance (PMID:15383534, 32320442). Human herpesviruses 6A and 6B are able to integrate their genome into host chromosomes within the host telomeres. Components of the host Shelterin protein complex, including TERF1 and TERF2 are recruited to viral telomeric sequences during infection to improve chromosomal integration. (PMID:32320442)

Synonyms: Telosome complex; TRF1-TIN2 complex; Shelterin
Functions: telomere maintenance; DNA binding; nucleus; response to virus; modulation by virus of host process; chromosome organization
Disease: This complex gained particular interest in melanoma genetics as germline variants were found in 3 shelterin genes in melanoma prone families: POT1, ACD and TERF2IP (PMID:15181449).
Cell line: HeLa cells
Purification: molecular sieving
Reference: PMID 15383534

Subunits (6):
- ACD (ACD shelterin complex subunit and telomerase recruitment factor): Adrenocortical dysplasia protein homolog
- TERF2IP (TERF2 interacting protein): Telomeric repeat-binding factor 2-interacting protein 1
- POT1 (protection of telomeres 1): Protection of telomeres protein 1
- TERF1 (telomeric repeat binding factor 1): Telomeric repeat-binding factor 1
- TINF2 (TERF1 interacting nuclear factor 2): TERF1-interacting nuclear factor 2
- TERF2 (telomeric repeat binding factor 2): Telomeric repeat-binding factor 2
